MNXR175611: nucleoside triphosphate phosphohydrolase

Reaction: H(+) (MNXM1) + Nucleoside-Diphosphates (MNXM588202) + phosphate (MNXM9) = Nucleoside-Triphosphates (MNXM588204) + H2O (WATER)
Mass and charge balanced.
Compounds:
- H(+) (MNXM1; mnx:PROTON), H, charge 1, SMILES [H+]
- Nucleoside-Diphosphates (MNXM588202; seedM:cpd27685), C5H8O9P2*2, charge -2, SMILES [*][C@@H]1[C@H](O)[C@@H](COP(=O)([O-])OP(=O)([O-])O)O[C@H]1[*]
- phosphate (MNXM9; chebi:43474), HO4P, charge -2, SMILES [H]OP(=O)([O-])[O-]
- Nucleoside-Triphosphates (MNXM588204; seedM:cpd27687), C5H8O12P3*2, charge -3, SMILES [*][C@@H]1[C@H](O)[C@@H](COP(=O)([O-])OP(=O)([O-])OP(=O)([O-])O)O[C@H]1[*]
- H2O (WATER; mnx:WATER), H2O, charge 0, SMILES [H]O[H]
EC numbers: 3.6.1.15 (nucleoside-triphosphate phosphatase)

The same reaction in each source database:
- ModelSEED rxn20465 (nucleoside triphosphate phosphohydrolase; NUCLEOSIDE-TRIPHOSPHATASE-RXN.c; nucleoside 5-triphosphatase; nucleoside-5-triphosphate phosphohydrolase; nucleoside-triphosphatase; unspecific diphosphate phosphohydrolase): H2O + Nucleoside-Triphosphates = Phosphate + H+ + Nucleoside-Diphosphates
- ModelSEED rxn38184 (NUCLEOSIDE-TRIPHOSPHATASE-RXN.d; nucleoside 5-triphosphatase; nucleoside triphosphate phosphohydrolase; nucleoside-5-triphosphate phosphohydrolase; nucleoside-triphosphatase; unspecific diphosphate phosphohydrolase): H2O + Nucleoside-Triphosphates = Phosphate + H+ + Nucleoside-Diphosphates
- ModelSEED rxn38191 (NUCLEOSIDE-TRIPHOSPHATASE-RXN.e; nucleoside 5-triphosphatase; nucleoside triphosphate phosphohydrolase; nucleoside-5-triphosphate phosphohydrolase; nucleoside-triphosphatase; unspecific diphosphate phosphohydrolase): H2O + Nucleoside-Triphosphates = Phosphate + H+ + Nucleoside-Diphosphates
- ModelSEED rxn38199 (NUCLEOSIDE-TRIPHOSPHATASE-RXN.m; nucleoside 5-triphosphatase; nucleoside triphosphate phosphohydrolase; nucleoside-5-triphosphate phosphohydrolase; nucleoside-triphosphatase; unspecific diphosphate phosphohydrolase): H2O + Nucleoside-Triphosphates = Phosphate + H+ + Nucleoside-Diphosphates
- ModelSEED rxn38207 (NUCLEOSIDE-TRIPHOSPHATASE-RXN.n; nucleoside 5-triphosphatase; nucleoside triphosphate phosphohydrolase; nucleoside-5-triphosphate phosphohydrolase; nucleoside-triphosphatase; unspecific diphosphate phosphohydrolase): H2O + Nucleoside-Triphosphates = Phosphate + H+ + Nucleoside-Diphosphates
- ModelSEED rxn38215 (NUCLEOSIDE-TRIPHOSPHATASE-RXN.r; nucleoside 5-triphosphatase; nucleoside triphosphate phosphohydrolase; nucleoside-5-triphosphate phosphohydrolase; nucleoside-triphosphatase; unspecific diphosphate phosphohydrolase): H2O + Nucleoside-Triphosphates = Phosphate + H+ + Nucleoside-Diphosphates
- ModelSEED rxn38223 (NUCLEOSIDE-TRIPHOSPHATASE-RXN.w; nucleoside 5-triphosphatase; nucleoside triphosphate phosphohydrolase; nucleoside-5-triphosphate phosphohydrolase; nucleoside-triphosphatase; unspecific diphosphate phosphohydrolase): H2O + Nucleoside-Triphosphates = Phosphate + H+ + Nucleoside-Diphosphates
- ModelSEED rxn38232 (NUCLEOSIDE-TRIPHOSPHATASE-RXN.x; nucleoside 5-triphosphatase; nucleoside triphosphate phosphohydrolase; nucleoside-5-triphosphate phosphohydrolase; nucleoside-triphosphatase; unspecific diphosphate phosphohydrolase): H2O + Nucleoside-Triphosphates = Phosphate + H+ + Nucleoside-Diphosphates
